Regulator: ZNF219 (zinc finger protein 219)
Species: Homo sapiens
Database: CollecTRI2
Regulator class: DNA-binding transcription factor
Content: signed links from curated resources and from text mining of abstracts (ExTRI2); counts in brackets are statements of an increase or a decrease

Activated targets (3):
- ACAN (aggrecan): ExTRI2, GEREDB (2 up, 0 down); PMID 20940257
- COL11A2 (collagen type XI alpha 2 chain): ExTRI2, GEREDB (2 up, 0 down); PMID 20940257
- COL2A1 (collagen type II alpha 1 chain): ExTRI2, GEREDB, NTNU Curated (4 up, 0 down); PMID 20940257

Repressed targets (3):
- HMGN1 (high mobility group nucleosome binding domain 1): ExTRI2, NTNU Curated (0 up, 2 down); PMID 14621294
- SOX9 (SRY-box transcription factor 9): ExTRI2; PMID 34167360
- SNCA (synuclein alpha): ExTRI2; PMID 19549071
